Sensor protein creC (creC, b4399, UniProt P08401)

Organism: Escherichia coli K-12 MG1655
EC: 2.7.13.3
Location: Cell inner membrane; Multi-pass membrane protein
General function: Signal transduction mechanisms
Specific function: Member of the two-component regulatory system creC/creB involved in catabolic regulation. CreC may function as a membrane- associated protein kinase that phosphorylates creB in response to environmental signals. CreC can also phosphorylate phoB

Metabolites:
Adenosine triphosphate; ADP

Gene Ontology:
Component: cell part; integral to membrane; intrinsic to membrane; membrane; membrane part
Function: adenyl nucleotide binding; adenyl ribonucleotide binding; ATP binding; binding; catalytic activity; kinase activity; molecular transducer activity; nucleoside binding; protein histidine kinase activity; protein kinase activity; purine nucleoside binding; signal transducer activity; transferase activity; transferase activity, transferring phosphorus-containing groups; two-component sensor activity
Process: biological regulation; cellular metabolic process; metabolic process; peptidyl-histidine phosphorylation; phosphate metabolic process; phosphorus metabolic process; phosphorylation; protein amino acid phosphorylation; regulation of biological process; regulation of cellular process; signal transduction

References:
PMID 3531171, PMID 2228961, PMID 9278503, PMID 7610040, PMID 15919996, PMID 2835585, PMID 16738553